ent-cassa-12,15-diene + reduced [NADPH--hemoprotein reductase] + O2 = ent-cassa-12,15-dien-2beta-ol + oxidized [NADPH--hemoprotein reductase] + H2O + H(+)
Rhea reaction RHEA:55484

Left side:
- ent-cassa-12,15-diene: CHEBI:50060; formula C20H32, charge 0; SMILES C=CC1=CC[C@@H]2[C@H](CC[C@@H]3C(C)(C)CCC[C@@]23C)[C@@H]1C
- reduced [NADPH--hemoprotein reductase]: GENERIC:11964; reactive part FMNH2 (CHEBI:57618)
- O2 [dioxygen]: CHEBI:15379; formula O2, charge 0; SMILES O=O
Right side:
- ent-cassa-12,15-dien-2beta-ol [ent-cassa-12,15-dien-2β-ol]: CHEBI:138967; formula C20H32O, charge 0; SMILES C=CC1=CC[C@@H]2[C@H](CC[C@@H]3C(C)(C)C[C@H](O)C[C@@]23C)[C@@H]1C
- oxidized [NADPH--hemoprotein reductase]: GENERIC:11965; reactive part FMN (CHEBI:58210)
- H2O [water]: CHEBI:15377; formula H2O, charge 0; SMILES O
- H(+) [hydron]: CHEBI:15378; formula H, charge 1; SMILES [H+]
Reaction SMILES (left to right): [H][C@@]12CC=C(C=C)[C@@H](C)[C@@]1([H])CC[C@]1([H])C(C)(C)CCC[C@@]21C.CC1=C(C)C=C2C(=C1)NC1=C(NC(=O)NC1=O)N2C[C@H](O)[C@H](O)[C@H](O)COP(=O)([O-])[O-].O=O>>[H][C@@]12CC=C(C=C)[C@@H](C)[C@@]1([H])CC[C@]1([H])C(C)(C)C[C@H](O)C[C@@]21C.CC1=C(C)C=C2C(=C1)/N=C1/C(=O)[N-]C(=O)N=C1N2C[C@H](O)[C@H](O)[C@H](O)COP(=O)([O-])[O-].[H]O[H].[H+]
Status: approved, chemically balanced.
Cross-references: MetaCyc RXN-15462; KEGG R11982
Comment: RHEA:55484 part of RHEA:55480

Literature: PMID:25758958
